Isopentenyl diphosphate biosynthesis via DXP pathway in Azorhizobium caulinodans (strain ATCC 43989 / DSM 5975 / JCM 20966 / LMG 6465 / NBRC 14845 / NCIMB 13405 / ORS 571)

Class: Isoprenoid biosynthesis

Sub-pathway: isopentenyl diphosphate from 1-deoxy-D-xylulose 5-phosphate
Step 2 of 6: Bifunctional enzyme IspD/IspF, gene ispDF (AZC_3089), UniProt A8IBL6, EC 2.7.7.60, 4.6.1.12
  2-C-methyl-D-erythritol 4-phosphate + CTP + H(+) = 4-CDP-2-C-methyl-D-erythritol + diphosphate [RHEA:13429]
  4-CDP-2-C-methyl-D-erythritol 2-phosphate = 2-C-methyl-D-erythritol 2,4-cyclic diphosphate + CMP [RHEA:23864]
  Cofactors: a divalent metal cation
  Evidence for the pathway: by sequence model
Step 3 of 6: 4-diphosphocytidyl-2-C-methyl-D-erythritol kinase, gene ispE (AZC_0910), UniProt A8HU60, EC 2.7.1.148
  4-CDP-2-C-methyl-D-erythritol + ATP = 4-CDP-2-C-methyl-D-erythritol 2-phosphate + ADP + H(+) [RHEA:18437]
  Evidence for the pathway: by sequence model
Step 4 of 6: Bifunctional enzyme IspD/IspF, gene ispDF (AZC_3089), UniProt A8IBL6, EC 2.7.7.60, 4.6.1.12
  2-C-methyl-D-erythritol 4-phosphate + CTP + H(+) = 4-CDP-2-C-methyl-D-erythritol + diphosphate [RHEA:13429]
  4-CDP-2-C-methyl-D-erythritol 2-phosphate = 2-C-methyl-D-erythritol 2,4-cyclic diphosphate + CMP [RHEA:23864]
  Cofactors: a divalent metal cation
  Function: Bifunctional enzyme that catalyzes the formation of 4-diphosphocytidyl-2-C-methyl-D-erythritol from CTP and 2-C-methyl-D-erythritol 4-phosphate (MEP) (IspD), and catalyzes the conversion of 4-diphosphocytidyl-2-C-methyl-D-erythritol 2-phosphate (CDP-ME2P) to 2-C-methyl-D-erythritol 2,4-cyclodiphosphate (ME-CPP) with a corresponding release of cytidine 5-monophosphate (CMP) (IspF).
  Evidence for the pathway: by sequence model
